ModelSEED biochemistry: EC 2.3.-

3 reactions.

R05672 (rxn03942): Acetyl-CoA + N6,N6,O-Trimethylpuromycin-5'-phosphate <=> CoA + H+ + N-Acetyl-N6,N6,O-tridemethylpuromycin-5'-phosphate. EC 2.3.-.-; dG'0 -4.6 +/- 0.6 kcal/mol (eQuilibrator); KEGG R05672
rxn06998 (rxn06998): Palmitoyl-CoA => CoA. EC 2.3.-.-; not balanced as written (MI:C:-16/H:-30/O:-1)
RXN-9171.c (rxn25415): H2O + Acetyl-CoA + 2-(2-methylidenecyclopropyl)-2-oxoacetate <=> CoA + H+ + 2-hydroxy-2-(2-methylidenecyclopropyl)butanedioic acid. EC 2.3.-.-; dG'0 5.8 +/- 0.7 kcal/mol (eQuilibrator); MetaCyc RXN-9171